Reaction: PMF (MNXM01) [side 1] + 2 caldariellaquinone (MNXM10865) [side 2] + 2 H2O (WATER) [side 2] = PMF (MNXM01) [side 2] + 2 caldariellaquinol (MNXM146126) [side 2] + O2 (MNXM735438) [side 2]
Mass and charge balanced. Transport between compartments.
Compounds:
- PMF (MNXM01; mnx:PMF), H, charge 1, SMILES [H+]
- caldariellaquinone (MNXM10865; chebi:73387), C39H66O2S2, charge 0, SMILES CSC1=C(CCC(C)CCCC(C)CCCC(C)CCCC(C)CCCC(C)CCCC(C)C)C(=O)C2=C(C=CS2)C1=O
- H2O (WATER; mnx:WATER), H2O, charge 0, SMILES [H]O[H]
- caldariellaquinol (MNXM146126; chebi:73388), C39H68O2S2, charge 0, SMILES CSC1=C(CCC(C)CCCC(C)CCCC(C)CCCC(C)CCCC(C)CCCC(C)C)C(O)=C2SC=CC2=C1O
- O2 (MNXM735438; chebi:15379), O2, charge 0, SMILES O=O

The same reaction in each source database:
- MetaCyc: H+ [inside] + 2 caldariellaquinol [inside] + dioxygen [inside] => H+ [outside] + 2 caldariellaquinone [inside] + 2 H2O [inside]
- ModelSEED: O2 [inside] + H+ [inside] + 2 Caldariellaquinol [inside] = 2 H2O [inside] + H+ [outside] + 2 caldariellaquinone [inside]

Names: caldariellaquinol oxidase (H(+)-transporting)
EC numbers: 7.1.1.4 (caldariellaquinol oxidase (H(+)-transporting)); 7.1.1.d
Source identifiers: MetaCyc TRANS-RXN-240, ModelSEED rxn47403
MetaNetX MNXR123952
